Transport of the SLBP independent Mature mRNA
Signed pathway graph from Reactome. Organism: Homo sapiens.

- Nuclear Pore Complex (NPC) activates or gives rise to (+) Mature Intronless Transcript Derived Histone mRNA:TAP:Aly/Ref Complex
- NXF1 is released or formed from Mature Intronless Transcript Derived Histone mRNA:TAP:Aly/Ref Complex, EIF4E
- Mature Intronless Transcript Derived Histone mRNA:TAP:Aly/Ref Complex is a complex of Nuclear Pore Complex (NPC), Mature intronless transcript derived Histone pre-mRNA:CBC complex, NXF1, THOC4
- THOC4 is released or formed from Nuclear Pore Complex (NPC), Mature Intronless Transcript Derived Histone mRNA:TAP:Aly/Ref Complex, EIF4E
- Cap Binding Complex (CBC) is a complex of Mature intronless transcript derived Histone pre-mRNA:CBC complex, NXF1, THOC4
- Mature SLBP independent Histone mRNA:eIF4E complex is a complex of Mature Intronless Transcript Derived Histone mRNA:TAP:Aly/Ref Complex, EIF4E

Genes (4): ALYREF, EIF4E, NXF1, SLBP